TRS85 (SGD:S000002515)
Organism: Saccharomyces cerevisiae S288C
Type: Gene Ontology causal activity model

Annotated activities:
- TRS85 acts in autophagosome assembly [PMID 23129774]
- TRS85 acts in protein localization to phagophore assembly site [PMID 20375281]
- TRS85 acts in pexophagy [PMID 16079147]
- TRS85 acts in autophagosome assembly (part of cytoplasm to vacuole targeting by the Cvt pathway) [PMID 16079147]
- TRS85 acts in endoplasmic reticulum to Golgi vesicle-mediated transport [PMID 10727015]
- TRS85 acts in piecemeal microautophagy of the nucleus [PMID 18701704]
- TRS85 acts in protein localization to phagophore assembly site (input ATG8) [PMID 23129774]
- TRS85 acts in cytoplasm to vacuole targeting by the Cvt pathway [PMID 19793921]
- TRS85 acts in protein localization to phagophore assembly site (input YPT1) [PMID 23129774]
- TRS85 acts in protein localization to phagophore assembly site (input YPT11) [PMID 27672095]
- TRS85 acts in Cvt vesicle assembly [PMID 16079147]
- TRS85 acts in macroautophagy [PMID 19793921]
- TRS85 acts in protein localization to phagophore assembly site (input ATG14) [PMID 23129774]
- TRS85 has no recorded molecular function [GO_REF:0000015]
- TRS85 acts in meiotic cell cycle [PMID 8619313]
Other statements:
- TRS85 (located in Golgi apparatus) [PMID 23986483]
- TRS85 (located in cytoplasmic vesicle) [PMID 23129774]
- TRS85 (located in cytosol) [PMID 26928762]
- TRS85 (located in phagophore assembly site) [PMID 27672095]
- TRS85 (part of TRAPPIII protein complex) [PMID 20375281]